Treatment strategies for cryptococcal infection: challenges, advances and future outlook
Treatment strategies for cryptococcal infection: challenges, advances and future outlook. Kali R. Iyer, et al. Nat Rev Microbiol. 2021 Feb 8 :1-13. PMC7868659, F2

The monoclonal antibody 18B7 binds to glucuronoxylomannan (GXM), a key capsular polysaccharide that modulates anti-cryptococcal immune responses. Glucuronoxylomannogalactan (GXMGal) is another major capsular polysaccharide in Cryptococcus spp. Benzothioureas (BTUs) affect the integrity of the cell wall by inhibiting the late post-Golgi secretory pathway. APX001 (also known as fosmanogepix) targets Gwt1, an inositol acyltransferase required for glycosylphosphatidylinositol (GPI)-anchor biosynthesis, and thereby blocks the cell wall localization of GPI-anchored mannoproteins. Clofazimine is a broad-spectrum antifungal compound that induces cell membrane stress, potentiating the activity with clinically used antifungals. The hydrazycin N′-(3-bromo-4-hydroxybenzylidene)-2-methylbenzohydrazide (BHBM) and its derivative 3-bromo-N′-(3-bromo-4-hydroxybenzylidene)benzohydrazide (B0) target the synthesis of the sphingolipid glucosylceramide (GlcCer). APX879 and Compound 112 (CMPD#112) are stress response inhibitors that target the phosphatase calcineurin and the chaperone protein Hsp90, respectively,. The natural product ibomycin perturbs the multivesicular body (MVB) pathway, and thereby disrupts membrane function. The extent to which these compounds have been investigated varies: the mechanism of action has been predicted using an indirect assay (red), the proximal target has been verified using a direct assay (orange) or the molecule has been tested for safety and/or efficacy in clinical trials (green). The chemical structure of the highlighted molecules is depicted. ER, endoplasmic reticulum.
